# 9,10-DHOME
KEGG compound C14828
Also called: 9,10-DHOA; (12Z)-9,10-Dihydroxyoctadec-12-enoic acid

[Properties]
- Formula: C18H34O4
- Exact mass: 314.2457
- Mol weight: 314.46

[Reactions]
- 9(10)-EpOME + H2O <=> 9,10-DHOME (R07122, EC 3.3.2.-)

[Pathways]
- Linoleic acid metabolism (map00591)

[Classification]
- Lipids > FA  Fatty acyls > FA01 Fatty Acids and Conjugates > FA0105 Hydroxy fatty acids
- Lipids > FA  Fatty acyls > FA02 Octadecanoids > FA0200 Other Octadecanoids

[Cross-references]
- PubChem: 17395826
- LIPIDMAPS: LMFA02000229
- NIKKAJI: J1.376.220A
